Reaction: 2-oxoglutarate + L-2,4-diaminobutanoate = L-aspartate 4-semialdehyde + L-glutamate
Mass and charge balanced.
Compounds:
- 2-oxoglutarate (MNXM1368744; chebi:16810), C5H4O5, charge -2, SMILES O=C([O-])CCC(=O)C(=O)[O-]
- L-2,4-diaminobutanoate (MNXM840; chebi:58761), C4H11N2O2, charge 1, SMILES [NH3+]CC[C@H]([NH3+])C(=O)[O-]
- L-aspartate 4-semialdehyde (MNXM361; chebi:537519), C4H7NO3, charge 0, SMILES [NH3+][C@@H](CC=O)C(=O)[O-]
- L-glutamate (MNXM741173; chebi:29985), C5H8NO4, charge -1, SMILES [NH3+][C@@H](CCC(=O)[O-])C(=O)[O-]

The same reaction in each source database:
- BiGG: L-Aspartate 4-semialdehyde + L-Glutamate = 2-Oxoglutarate + 2 H+ + L-2,4-Diaminobutanoate
- BiGG: L-Aspartate 4-semialdehyde + L-Glutamate = 2-Oxoglutarate + H+ + L-2,4-Diaminobutanoate
- KEGG: L-Glutamate + L-Aspartate 4-semialdehyde <=> 2-Oxoglutarate + L-2,4-Diaminobutanoate
- MetaCyc: L-2,4-diaminobutanoate + 2-oxoglutarate <=> L-aspartate 4-semialdehyde + L-glutamate
- Rhea: L-2,4-diaminobutanoate + 2-oxoglutarate = L-aspartate 4-semialdehyde + L-glutamate
- SABIO-RK: L-Glutamate + L-Aspartate 4-semialdehyde = 2-Oxoglutarate + L-2,4-Diaminobutanoate
- ModelSEED: L-Glutamate + L-Aspartate4-semialdehyde = 2-Oxoglutarate + L-2,4-Diaminobutyrate

Names: DABA aminotransferase; L-2,4-diaminobutyrate:2-oxoglutarate 4-aminotransferase; 2,4-diaminobutyrate 4-aminotransferase; DAB aminotransferase; EctB; L-2,4-diaminobutanoate:2-oxoglutarate 4-aminotransferase; L-2,4-diaminobutyrate:2-ketoglutarate 4-aminotransferase; R06977; diaminibutyric acid aminotransferase; diaminobutyrate aminotransferase; diaminobutyrate-2-oxoglutarate transaminase; diaminobutyrate--2-oxoglutarate transaminase
EC numbers: 2.6.1.-; 2.6.1.76 (diaminobutyrate--2-oxoglutarate transaminase)
Source identifiers: BiGG DABAAT, BiGG DABAAT2, KEGG R06977, MetaCyc R101-RXN, Rhea 11160, SABIO-RK 7483, ModelSEED rxn04786
MetaNetX MNXR97074
